MNXR170005: reaction in the MetaNetX namespace

Reaction: reduced [NADPH--hemoprotein reductase] + testosterone + O2 = oxidized [NADPH--hemoprotein reductase] + 16alpha,17beta-dihydroxyandrost-4-en-3-one + H2O
Not balanced or not checked.
Compounds:
- reduced [NADPH--hemoprotein reductase] (MNXM1090405; rheaG:11964)
- testosterone (MNXM1363892; chebi:17347), C19H28O2, charge 0, SMILES C[C@]12CC[C@H]3[C@@H](CCC4=CC(=O)CC[C@@]43C)[C@@H]1CC[C@@H]2O
- O2 (MNXM735438; chebi:15379), O2, charge 0, SMILES O=O
- oxidized [NADPH--hemoprotein reductase] (MNXM1090406; rheaG:11965)
- 16alpha,17beta-dihydroxyandrost-4-en-3-one (MNXM723266; chebi:34172), C19H28O3, charge 0, SMILES C[C@]12CC[C@H]3[C@@H](CCC4=CC(=O)CC[C@@]43C)[C@@H]1C[C@@H](O)[C@@H]2O
- H2O (WATER; mnx:WATER), H2O, charge 0, SMILES [H]O[H]

The same reaction in each source database:
- Rhea 53196: testosterone + reduced [NADPH--hemoprotein reductase] + O2 = 16alpha,17beta-dihydroxyandrost-4-en-3-one + oxidized [NADPH--hemoprotein reductase] + H2O + H(+)
